Pathway figure: Postsqualene cholesterol biosynthetic pathway
Paper: From Cholesterogenesis to Steroidogenesis: Role of Riboflavin and Flavoenzymes in the Biosynthesis of Vitamin D. John T. Pinto, et al. Adv Nutr. 2014 Mar;5(2):144-163. PMC3951797, F6
Possible Homo sapiens genes, matched automatically to the figure's text: LSS, DHCR24, EBP, SC5D, DHCR7

Caption: Postsqualene cholesterol biosynthetic pathway. The figure depicts oxidation of squalene by the flavoenzyme squalene monooxygenase and subsequent cyclization by LSS to form lanosterol, the first sterol (cyclopentanophenanthrene ring) in the cholesterogenic pathway. Lanosterol is a major branch point metabolite between 2 proposed biosynthetic pathways to cholesterol: the Bloch and the Kandutsch-Russell pathways. The metabolites in these pathways differ in that Bloch metabolites exhibit a Δ24 double bond in the aliphatic side chain as opposed to having a fully saturated side chain (Kandutsch-Russell metabolites). Both pathways depend on 2 flavin-dependent enzymes: CYP51A1 and DHCR24. The former enzyme conducts demethylations of lanosterol and 24,25-dihydrolanosterol–generating sterols: 14-demethyllanosterol and 14-demethyl dihydrolanosterol, respectively. These lanosterol derivatives are precursors to a series of “sister” metabolites that exhibit the Δ24 double bond (Bloch metabolites) or 24,25 dihydro side chain (Kandutsch-Russell metabolites). The latter pathway is predominant in most tissues and has cholesterol as its final metabolite. In contrast to cholesterol, incorporation of Bloch pathway sterols (especially desmosterol) into cell membranes increases their permeability and fluidity. Multiple arrows indicate reactions not shown in each metabolic pathway. Other enzymes shared by both pathways are EBP, SC5D, and DHCR7. DHCR7, 7-dehydrocholesterol reductase; EBP, emopamil binding protein (3-β-hydroxysteroid-Δ8,Δ7-isomerase); LSS, lanosterol synthase; SC5D, sterol-C5-desaturase-like.
